Pathway figure: Biological nitrogen fixation and prospects for ecological intensification in cereal-based cropping systems
Paper: Biological nitrogen fixation and prospects for ecological intensification in cereal-based cropping systems. Jagdish K. Ladha, et al. Field Crops Res. 2022 Jul 1;283:108541. PMC9133800, F3
Automatic matches of the figure's words to Homo sapiens gene names (unchecked): MYC, 108348016, NPL

Caption: Key genetic elements participating in common symbiotic signaling pathway and specialized cellular processes involved in the development of mycorrhizal (left) and root nodule (right) symbioses (adapted from ).
